ELOVL1 (Homo sapiens): relations recorded in Comparative Toxicogenomics Database
Pathway Commons computed the links between genes from records about chemicals. Many just mean that two genes share a chemical or a treatment in the cited papers.

ELOVL1 has its expression controlled by ESR2 [PMID 20884965]; NOG [PMID 27188386].
ELOVL1 is affected by (-)-epigallocatechin 3-gallate [PMID 22079256]; 17beta-estradiol [PMID 22574217]; 2,3,7,8-tetrachlorodibenzodioxine [PMID 20106945, 21632981, 34747641]; Arsenic [PMID 32525701]; Bisphenol B [PMID 34186270]; CGP 52608 [PMID 28238834]; GW 4064 [PMID 30611723]; GW 7647 [PMID 30611723]; Lactic Acid [PMID 30851411]; acrolein [PMID 32699268]; acrylamide [PMID 32763439]; alpha phellandrene [PMID 25075043]; alpha-pinene [PMID 32699268]; bis(2-ethylhexyl) phthalate [PMID 31163220]; copper(II) chloride [PMID 17211630]; cyclosporin A [PMID 25562108]; diazinon [PMID 22964155]; dorsomorphin [PMID 27188386]; fonofos [PMID 22847954]; genistein [PMID 20884965]; isotretinoin [PMID 20436886]; ivermectin [PMID 32959892]; obeticholic acid [PMID 27939613]; ozone [PMID 32699268]; paracetamol [PMID 22230336].
ELOVL1 is affected by parathion [PMID 22847954]; phenylmercury acetate [PMID 26272509, 27188386]; potassium chromate [PMID 22079256]; progesterone [PMID 18037150]; quercetin [PMID 21632981]; sodium arsenite [PMID 33939924]; sodium dodecyl sulfate [PMID 29155129]; terbufos [PMID 22847954]; trichostatin A [PMID 24935251]; valproic acid [PMID 23179753, 24383497, 26272509, 27188386, 29154799]; volatile organic compound [PMID 32699268].
ELOVL1 is in a complex with CAPRIN1; RORA.